Reaction: S-adenosyl-L-homocysteine + 4-methylnorajmaline + H(+) = S-adenosyl-L-methionine + norajmaline
Mass and charge balanced.
Compounds:
- S-adenosyl-L-homocysteine (MNXM1102167; chebi:57856), C14H20N6O5S, charge 0, SMILES NC1=NC=NC2=C1N=CN2[C@@H]1O[C@H](CSCC[C@H]([NH3+])C(=O)[O-])[C@@H](O)[C@H]1O
- 4-methylnorajmaline (MNXM1411109; chebi:230510), C20H27N2O2, charge 1, SMILES CC[C@H]1[C@@H]2C[C@H]3[C@@H]4NC5=C(C=CC=C5)[C@]45C[C@@H](C2[C@H]5O)[N+]3(C)[C@@H]1O
- H(+) (MNXM1; mnx:PROTON), H, charge 1, SMILES [H+]
- S-adenosyl-L-methionine (MNXM1363767; chebi:59789), C15H23N6O5S, charge 1, SMILES C[S+](CC[C@H]([NH3+])C(=O)[O-])C[C@H]1O[C@@H](N2C=NC3=C2N=CN=C3N)[C@H](O)[C@@H]1O
- norajmaline (MNXM733798; chebi:77618), C19H25N2O2, charge 1, SMILES CC[C@H]1[C@@H]2C[C@H]3[C@@H]4NC5=C(C=CC=C5)[C@]45CC([C@H]2[C@H]5O)[NH+]3[C@@H]1O

The same reaction in each source database:
- Rhea: norajmaline + S-adenosyl-L-methionine = 4-methylnorajmaline + S-adenosyl-L-homocysteine + H(+)

Names: ajmaline N-methyltransferase
EC numbers: 2.1.1.393 (ajmaline N-methyltransferase)
Source identifiers: Rhea 79627
MetaNetX MNXR203069
